androst-5-ene-3beta,17beta-diol:NADP+ oxidoreductase
KEGG reaction R03407

[Equation]
Androstenediol + NADP+ <=> Dehydroepiandrosterone + NADPH + H+

[Compounds]
NADPH (C00005, C21H30N7O17P3)
NADP+ (C00006, C21H29N7O17P3)
H+ (C00080, H)
Dehydroepiandrosterone (C01227, C19H28O2)
Androstenediol (C04295, C19H30O2)

[Substrate-product pairs]
NADPH / NADP+ (RC00001)
Dehydroepiandrosterone / Androstenediol (RC00127)

[Pathways]
Steroid hormone biosynthesis (map00140)
Metabolic pathways (map01100)

[Enzymes]
3(or 17)beta-hydroxysteroid dehydrogenase (EC 1.1.1.51)

[Orthologs]
aldo-keto reductase family 1 member C3 (AKR1C3, K04119): human AKR1C8, AKR1C3

[Comment]
NAD+ (see R03406)
